Organism: Homo sapiens
Source: miRTarBase
Content: experimentally tested microRNA to target interactions; genes are those of the organism named

Weak evidence from HITS-CLIP, PMID 19536157 (4):
FAM193A, GMDS, MAPK8IP2, VPS18

Weak evidence from HITS-CLIP, PMID 23313552 (2):
RNF144B, SCAMP3

Weak evidence from HITS-CLIP, PMID 23824327 (8):
BHMT2 LEPROTL1 LYRM4 OLR1 PCDHB2 RSBN1L SHISA2 SLC9A7

Weak evidence from PAR-CLIP, PMID 20371350 (3):
FSCN1, MARVELD1, SKI

Weak evidence from PAR-CLIP, PMID 21572407 (1):
ENTPD5

Weak evidence from PAR-CLIP, PMID 22012620 (1):
SIGLEC12

Weak evidence from PAR-CLIP, PMID 22100165 (2):
- CBARP (CACN subunit beta associated regulatory protein)
- XPO6 (exportin 6)

Weak evidence from PAR-CLIP, PMID 23446348 (3):
- CASP16P (caspase 16, pseudogene)
- ATG2A (autophagy related 2A)
- PITX3 (paired like homeodomain 3)

Weak evidence from PAR-CLIP, PMID 23592263 (37):
ENG, C3orf36, TULP1, GPAT4, DPF1, MSC, NRGN, UNK, BICDL1, FXYD1, RASD1, FEM1A, MIDN, VPS51, POU3F3, ST7L, STMN3, THSD4, SESTD1, SYNGR1, ASCL2, H2AX, TACC3, C10orf55, SLITRK5,
NEUROD2, MELTF, MINK1, FAM43A, WSCD1, RAB11B, OTUB1, KCNK3, NANOS1, POU3F1, RXRB, CLCN7

Weak evidence from PAR-CLIP, PMID 24398324 (5):
MAPK8IP3, MSI1, PCGF3, SLC10A7, ZNF385A

Weak evidence from PAR-CLIP, PMID 26701625 (31):
BCL9L FOXK1 NACC1 AMH CSK REPIN1 REXO1 SPATA2 RUNX3 SBK1 GATAD2A PBX2 ASB16 PHACTR4 CBX8 SLC39A11 GMEB2 LSP1 SLC7A5 RPL28 CDKN1A MRPL44 RHOB SBF1 GNAI2
ZNF516 UQCC3 ZCCHC3 TPM3 ZBTB7B MTA1

Weak evidence from PAR-CLIP, PMID 27292025 (4):
- MNT (MAX network transcriptional repressor)
- POGLUT3 (protein O-glucosyltransferase 3)
- TOR4A (torsin family 4 member A)
- SALL4 (spalt like transcription factor 4)

microRNA: hsa-miR-6816-5p
